Thallium
Rattus norvegicus, Comparative Toxicogenomics Database, MeSH D013793

Thallium results in decreased expression of protein:
- Gsr, Sod1, Txnrd2 (PMID 28866748)

Thallium affects the expression of protein:
- Sod2, Txnrd1 (PMID 28866748)

Thallium results in decreased activity of protein:
- Cat (PMID 28866748)

Thallium results in increased expression of protein:
- Nos2 (PMID 28866748)

Interactions in context:
- [thallium sulfate results in increased abundance of Thallium] which results in increased expression of ALB protein (PMID 39361050)
- [thallium sulfate results in increased abundance of Thallium] which results in increased expression of AQP1 mRNA (PMID 39361050)
- [thallium sulfate results in increased abundance of Thallium] which results in decreased expression of AQP2 mRNA (PMID 39361050)
- [thallium sulfate results in increased abundance of Thallium] which results in decreased expression of AQP3 mRNA (PMID 39361050)
- [thallium sulfate results in increased abundance of Thallium] which results in decreased expression of AQP6 mRNA (PMID 39361050)
- [thallium sulfate results in increased abundance of Thallium] which results in decreased expression of AQP7 mRNA (PMID 39361050)
- [thallium sulfate results in increased abundance of Thallium] which results in decreased expression of ATP1A1 mRNA (PMID 39361050)
- [thallium sulfate results in increased abundance of Thallium] which results in increased expression of ATP1A1 mRNA (PMID 39361050)
- [thallium sulfate results in increased abundance of Thallium] which results in increased expression of ATP2C2 mRNA (PMID 39361050)
- [thallium sulfate results in increased abundance of Thallium] which results in decreased expression of CACNG5 mRNA (PMID 39361050)
- [thallium sulfate results in increased abundance of Thallium] which results in decreased expression of CALB1 mRNA (PMID 39361050)
- [thallium sulfate results in increased abundance of Thallium] which results in decreased expression of CASR mRNA (PMID 39361050)
- [thallium sulfate results in increased abundance of Thallium] which results in increased expression of CLU mRNA (PMID 39361050)
- [thallium sulfate results in increased abundance of Thallium] which results in increased expression of CYP24A1 mRNA (PMID 39361050)
- CYP2E1 results in increased susceptibility to Thallium (PMID 20549620)
- [thallium sulfate results in increased abundance of Thallium] which results in increased expression of GDF15 mRNA (PMID 39361050)
- [thallium sulfate results in increased abundance of Thallium] which results in increased expression of HAVCR1 mRNA (PMID 39361050)
- [thallium sulfate results in increased abundance of Thallium] which results in increased expression of HMGCS2 mRNA (PMID 39361050)
- KCNJ1 protein results in increased uptake of Thallium (PMID 22811560)
- [thallium sulfate results in increased abundance of Thallium] which results in decreased expression of KCNJ1 mRNA (PMID 39361050)
- [thallium sulfate results in increased abundance of Thallium] which results in decreased expression of KCNJ10 mRNA (PMID 39361050)
- [thallium sulfate results in increased abundance of Thallium] which results in decreased expression of KCNMA1 mRNA (PMID 39361050)
- Apamin inhibits the reaction [[Ionomycin results in increased activity of KCNN3 protein] which results in increased import of Thallium] (PMID 15634793)
- [Ionomycin results in increased activity of KCNN3 protein] which results in increased import of Thallium (PMID 15634793)
- [thallium sulfate results in increased abundance of Thallium] which results in decreased expression of KCNQ1 mRNA (PMID 39361050)
- [thallium sulfate results in increased abundance of Thallium] which results in increased expression of LCN2 mRNA (PMID 39361050)
- [thallium sulfate results in increased abundance of Thallium] which results in increased expression of MT1F mRNA (PMID 39361050)
- [thallium sulfate results in increased abundance of Thallium] which results in decreased expression of RGN mRNA (PMID 39361050)
- [thallium sulfate results in increased abundance of Thallium] which results in decreased expression of SCNN1A mRNA (PMID 39361050)
- [thallium sulfate results in increased abundance of Thallium] which results in decreased expression of SLC12A1 mRNA (PMID 39361050)
- [thallium sulfate results in increased abundance of Thallium] which results in decreased expression of SLC12A3 mRNA (PMID 39361050)
- [thallium sulfate results in increased abundance of Thallium] which results in decreased expression of SLC16A7 mRNA (PMID 39361050)
- Thallium binds to and results in increased activity of SLC1A1 protein (PMID 18986164)
- [thallium sulfate results in increased abundance of Thallium] which results in decreased expression of SLC20A2 mRNA (PMID 39361050)
- [thallium sulfate results in increased abundance of Thallium] which results in increased expression of SLC22A12 mRNA (PMID 39361050)
- [thallium sulfate results in increased abundance of Thallium] which results in decreased expression of SLC26A7 mRNA (PMID 39361050)
- [thallium sulfate results in increased abundance of Thallium] which results in decreased expression of SLC4A1 mRNA (PMID 39361050)
- [thallium sulfate results in increased abundance of Thallium] which results in decreased expression of SLC5A1 mRNA (PMID 39361050)
- [thallium sulfate results in increased abundance of Thallium] which results in increased expression of SLC5A2 mRNA (PMID 39361050)
- [thallium sulfate results in increased abundance of Thallium] which results in decreased expression of SLC7A12 mRNA (PMID 39361050)
- [thallium sulfate results in increased abundance of Thallium] which results in decreased expression of SLC7A13 mRNA (PMID 39361050)
- [thallium sulfate results in increased abundance of Thallium] which results in decreased expression of SLC8A1 mRNA (PMID 39361050)
- [thallium sulfate results in increased abundance of Thallium] which results in decreased expression of SLC9A3 mRNA (PMID 39361050)
- [thallium sulfate results in increased abundance of Thallium] which results in decreased expression of SLCO1A1 mRNA (PMID 39361050)
- [thallium sulfate results in increased abundance of Thallium] which results in decreased expression of SLCO1A6 mRNA (PMID 39361050)
- [thallium sulfate results in increased abundance of Thallium] which results in increased expression of SPP1 mRNA (PMID 39361050)
- [thallium sulfate results in increased abundance of Thallium] which results in increased expression of TMEM252 mRNA (PMID 39361050)
- [thallium sulfate results in increased abundance of Thallium] which results in increased expression of TRPV5 mRNA (PMID 39361050)
- [thallium sulfate results in increased abundance of Thallium] which results in decreased expression of UMOD mRNA (PMID 39361050)
- [thallium sulfate results in increased abundance of Thallium] which results in increased expression of VNN1 mRNA (PMID 39361050)

Effects on cell and tissue processes:
- [thallium sulfate results in increased abundance of Thallium] which affects calcium ion homeostasis, in Loop of Henle (PMID 39361050)
- [[thallium sulfate results in increased abundance of Thallium] which affects calcium ion homeostasis] which results in increased abundance of Calcium, in Loop of Henle (PMID 39361050)
- [thallium sulfate results in increased abundance of Thallium] which affects creatinine metabolic process, in Blood (PMID 39361050)
- [thallium sulfate results in increased abundance of Thallium] which affects creatinine metabolic process, in Urine (PMID 39361050)
- [[thallium sulfate results in increased abundance of Thallium] which affects creatinine metabolic process] which results in decreased abundance of Creatinine, in Urine (PMID 39361050)
- [[thallium sulfate results in increased abundance of Thallium] which affects creatinine metabolic process] which results in increased abundance of Creatinine, in Blood (PMID 39361050)
- Thallium affects glutathione metabolic process, in PC12 Cells (PMID 28866748)
- [Thallium affects glutathione metabolic process] which results in decreased abundance of Glutathione, in PC12 Cells (PMID 28866748)
- Thallium results in increased glutathione metabolic process, in Liver, Mitochondria (PMID 23996974)
- [Thallium results in increased glutathione metabolic process] which results in increased oxidation of Glutathione, in Liver, Mitochondria (PMID 23996974)
- Dizocilpine Maleate inhibits the reaction [Thallium results in increased lipid oxidation], in Corpus Striatum (PMID 26350230)
- Dizocilpine Maleate inhibits the reaction [Thallium results in increased lipid oxidation], in Hippocampus (PMID 26350230)
- Dizocilpine Maleate inhibits the reaction [Thallium results in increased lipid oxidation], in Mesencephalon (PMID 26350230)
- Thallium results in increased lipid oxidation, in Corpus Striatum (PMID 26350230)
- Thallium results in increased lipid oxidation, in Hippocampus (PMID 26350230)
- Thallium results in increased lipid oxidation, in Mesencephalon (PMID 26350230)
- Dizocilpine Maleate inhibits the reaction [Thallium results in increased locomotion involved in locomotory behavior] (PMID 26350230)
- Thallium results in increased locomotion involved in locomotory behavior (PMID 26350230)
- Furosemide inhibits the reaction [[thallium sulfate results in increased abundance of Thallium] which affects mitochondrion organization], in Loop of Henle, Mitochondria (PMID 39361050)
- [thallium sulfate results in increased abundance of Thallium] which affects mitochondrion organization, in Loop of Henle, Mitochondria (PMID 39361050)
- Furosemide inhibits the reaction [[thallium sulfate results in increased abundance of Thallium] which affects necrotic cell death], in Loop of Henle (PMID 39361050)
- [thallium sulfate results in increased abundance of Thallium] which affects necrotic cell death, in Loop of Henle (PMID 39361050)
- Thallium results in decreased outer mitochondrial membrane organization, in Liver, Mitochondria (PMID 23996974)
- [Thallium results in increased positive regulation of peroxidase activity] which results in increased peroxiredoxin activity, in PC12 Cells (PMID 28866748)
- [diphenyleneiodonium co-treated with Thallium] results in increased positive regulation of cell death, in PC12 Cells (PMID 28866748)
- Thallium affects positive regulation of glutathione peroxidase activity, in PC12 Cells (PMID 28866748)
- Thallium results in decreased positive regulation of mitochondrial membrane potential, in Liver, Mitochondria (PMID 23996974)
- Thallium results in increased positive regulation of nitric oxide metabolic process, in PC12 Cells (PMID 28866748)
- [Thallium results in increased positive regulation of nitric oxide metabolic process] which results in increased abundance of Nitrites, in PC12 Cells (PMID 28866748)
- [Thallium results in increased positive regulation of nitric oxide metabolic process] which results in increased abundance of Peroxynitrous Acid, in PC12 Cells (PMID 28866748)
- Thallium results in increased positive regulation of peroxidase activity, in PC12 Cells (PMID 28866748)
- diphenyleneiodonium inhibits the reaction [Thallium results in increased positive regulation of reactive oxygen species biosynthetic process], in PC12 Cells (PMID 28866748)
- Thallium results in increased positive regulation of reactive oxygen species biosynthetic process, in Liver, Mitochondria (PMID 23996974)
- Thallium results in increased positive regulation of reactive oxygen species biosynthetic process, in PC12 Cells (PMID 28866748)
- Thallium results in increased positive regulation of release of cytochrome c from mitochondria, in Liver, Mitochondria (PMID 23996974)
- Furosemide inhibits the reaction [[[thallium sulfate results in increased abundance of Thallium] which results in increased reactive oxygen species metabolic process] which results in increased abundance of Reactive Oxygen Species], in Loop of Henle, Mitochondria (PMID 39361050)
- [thallium sulfate results in increased abundance of Thallium] which results in increased reactive oxygen species metabolic process, in Loop of Henle, Mitochondria (PMID 39361050)
- [[thallium sulfate results in increased abundance of Thallium] which results in increased reactive oxygen species metabolic process] which results in increased abundance of Reactive Oxygen Species, in Loop of Henle, Mitochondria (PMID 39361050)
- Thallium results in decreased regulation of ATP metabolic process, in Liver, Mitochondria (PMID 23996974)
- [Thallium results in decreased regulation of ATP metabolic process] which results in decreased abundance of Adenosine Triphosphate, in Liver, Mitochondria (PMID 23996974)
